Organism: Mus musculus
Assembly: Homodimer

Components:
- Nkx2-5 (Homeobox protein Nkx-2.5, UniProt P42582), 2 copies

Ligands: Nppa (ENSMUSG00000041616) promoter
Evidence: biological system reconstruction evidence based on orthology evidence used in manual assertion (ECO:0005544)
References: PMID 11042197, PMID 16510504

Complex: NKX2-5 homodimer complex
Complex Portal accession: CPX-72
Also called: NKX2E homodimer complex

Nkx-2.5 is an evolutionary conserved transcription factor important for the specification and differentiation of cardiomyocytes during heart development and also required for spleen development. It binds DNA either as a monomer, homodimer, or heterodimer complex to activate or inhibit expression of genes.

Properties: The NKX-2.5 homodimer complex is composed of two NKX-2.5 molecules interacting possibly at the C-terminus of their homeobox domains (HD). Lys(193) and Arg(194) located at the HD C-terminus are essential residues for homodimerization. In the presence of DNA bound to the complex, each NKX-2.5 monomer interacts with a DNA strand through a HD. A single missense mutation, Ile(183) to Pro in the HD preserves the homodimerization, but totally abolishes DNA binding.

Gene Ontology: Nkx-2.5 complex (GO:1990664); DNA-binding transcription factor activity, RNA polymerase II-specific (GO:0000981); RNA polymerase II cis-regulatory region sequence-specific DNA binding (GO:0000978); negative regulation of transcription by RNA polymerase II (GO:0000122); cardiac septum morphogenesis (GO:0060411); heart development (GO:0007507)